Relations of Homo sapiens ZNF414 in Comparative Toxicogenomics Database, through Pathway Commons
This database curates links between chemicals and genes. Its gene-to-gene pairs are inferred by rule, often only because both genes are linked to the same chemical, so the cited papers may not show a direct effect.

ZNF414 has its expression controlled by INS [PMID 28628672].
ZNF414 is affected by 3-isobutyl-1-methyl-7H-xanthine [PMID 28628672]; Arsenic [PMID 21291286, 25304211]; N(alpha)-methyl-L-tryptophan [PMID 31054353]; acrylamide [PMID 32763439]; bisphenol F [PMID 28628672]; cisplatin [PMID 27392435]; cylindrospermopsin [PMID 24921660]; dexamethasone [PMID 28628672]; hydroquinone O-beta-D-glucopyranoside [PMID 17103032]; indometacin [PMID 28628672]; kojic acid [PMID 16595896]; ozone [PMID 35430440]; paracetamol [PMID 26690555]; pentanal [PMID 26079696]; urethane [PMID 28818685]; valproic acid [PMID 29154799].